# Dargistotug (USAN/INN)
KEGG drug D13000

Properties
  Formula: C6444H9903N1693O2013S42
  Exact mass: 144556.2857
  Mol weight: 144645.52
  Type: Peptide Monoclonal antibody
  Sequence: (Heavy chain) QVQLVQSGSE LKKPGASVKV SCKASGYTFT SYPMNWVRQA PGQGLEWMGW INTNTGNPTY AQGFTGRFVF SLDTSVSTAY LQISSLKAED TAVYYCARVG GYSVDEYAFD VWGQGTLVTV SSASTKGPSV FPLAPSSKST SGGTAALGCL VKDYFPEPVT VSWNSGALTS GVHTFPAVLQ SSGLYSLSSV VTVPSSSLGT QTYICNVNHK PSNTKVDKRV EPKSCDKTHT CPPCPAPELL GGPSVFLFPP KPKDTLMISR TPEVTCVVVD VSHEDPEVKF NWYVDGVEVH NAKTKPREEQ YNSTYRVVSV LTVLHQDWLN GKEYKCKVSN KALPAPIEKT ISKAKGQPRE PQVYTLPPSR EEMTKNQVSL TCLVKGFYPS DIAVEWESNG QPENNYKTTP PVLDSDGSFF LYSKLTVDKS RWQQGNVFSC SVMHEALHNH YTQKSLSLSP G (Light chain) DIQLTQSPSF LSASVGDRVT ITCRASQGIS SYLAWYQQKP GKAPKLLIYA ASTLQSGVPS RFSGSGSGTE FTLTISSLQP EDFATYYCQQ LSSYPTFGGG TKVEIKRTVA APSVFIFPPS DEQLKSGTAS VVCLLNNFYP REAKVQWKVD NALQSGNSQE SVTEQDSKDS TYSLSSTLTL SKADYEKHKV YACEVTHQGL SSPVTKSFNR GEC (Disulfide bridge: H22-H96, H149-H205, H225-L213,H231-H'231, H234-H'234, H266-H326, H372-H430, H'22-H'96, H'149-H'205, H'225-L'213, H'266-H'326, H'372-H'430, L23-L88, L133-L193, L'23-L'88, L'133-L'193)

Efficacy
  Antineoplastic, Immune checkpoint inhibitor, Anti-TIGIT receptor antibody

Targets
  TIGIT

Pathways of the targets
  Cell adhesion molecule (CAM) interaction (hsa04514)

Class
  Antineoplastic
  DG02938  Immune checkpoint inhibitor

Classification
  Drug groups > Antineoplastic > DG02938  Immune checkpoint inhibitor
  Target-based classification of drugs > Cell surface molecules and ligands > Other cell surface molecules > Immune checkpoints > TIGIT

Cross-references
  CAS: 2649362-29-6
  PubChem: 504099516
